One subsystem of iECIAI1_1343, a genome-scale metabolic model of Escherichia coli IAI1: 384 reactions.
The model file names no subsystems; reactions are grouped by the subsystem or pathway that their identifiers have in BiGG, VMH, KEGG or MetaCyc, so a group may be only a fragment of its pathway.

Boundary reactions, extracellular space, leaves the system: Lactose C12H22O11; L-Lysine; L-Malate; Maltose C12H22O11; D-Mannose; L-Methionine; D-Mannitol; Nicotinate; Nitrite; Nitrate; Ornithine; L-Phenylalanine; Protoheme C34H30FeN4O4; L-Proline; Putrescine; D-Ribose; Salicin C13H18O7; L-Serine; Spermidine; Sucrose C12H22O11; Thiamin; L-Threonine; Thymidine C10H14N2O5; Trehalose; L-Tryptophan; L-Tyrosine; Uracil; Urea CH4N2O; Uridine; L-Valine; Xanthine; N-Acetyl-D-glucosamine; N-Acetylneuraminate; Adenosine; 2-Oxoglutarate; D-Alanine; L-Alanine; L-Arginine; L-Aspartate; Biotin; Choline C5H14NO; CO2; L-Carnitine; Cytosine; L-Cysteine; Cytidine; Ethanol; Formate; D-Fructose; Galactitol; D-Glucose; D-Gluconate; L-Glutamate; Glycine; D-Glyceraldehyde; Glycine betaine; Glycerol 3-phosphate; Glycerol; Guanine; Hexadecanoate (n-C16:0); L-Histidine; L-Isoleucine; D-Lactate; L-Lactate; L-Leucine; 4-Aminobutanoate; 4-Aminobenzoate; Acetate; Acetaldehyde; Adenine; Allantoin; D Arabinose C5H10O5; L-Arabinose; L-Asparagine; R R 2 3 Butanediol C4H10O2; Citrate; Decanoate (n-C10:0); Deoxycytidine; Dodecanoate (n-C12:0); Deoxyguanosine; Deoxyinosine; Deoxyuridine; Ethanolamine; Fumarate; Sn-Glycero-3-phosphocholine; Sn-Glycero-3-phospho-1-inositol; D-Galactose; D-Galacturonate; D-Glucosamine 6-phosphate; L-Glutamine; Guanosine; Oxidized glutathione; Reduced glutathione; Hexadecenoate (n-C16:1); Hypoxanthine; Myo-Inositol; Inosine; Melibiose C12H22O11; S-Methyl-L-methionine; NMN C11H14N2O8P; Oxaloacetate; Octadecanoate (n-C18:0); Octadecenoate (n-C18:1); Phenylacetaldehyde; (R)-Pantothenate; Pyruvate; D-Sorbitol; Sulfite; Succinate; Taurine C2H7NO3S; Thymine C5H6N2O2; Tetradecanoate (n-C14:0); Xanthosine; D-Xylose; (R)-Propane-1,2-diol; (S)-Propane-1,2-diol; 1,4-alpha-D-glucan; 1,5-Diaminopentane; 2',3'-Cyclic AMP; 2',3'-Cyclic CMP; 2',3'-Cyclic GMP; 2',3'-Cyclic UMP; 2,3-diaminopropionate; Meso-2,6-Diaminoheptanedioate; 2-Dehydro-3-deoxy-D-gluconate; 3,4-Dihydroxyphenylacetaldehyde; 3 AMP C10H12N5O7P; 3 CMP C9H12N3O8P; Guanosine 3 phosphate C10H12N5O8P; 3-hydroxycinnamic acid; 3-Hydroxypropanoate; 3-(3-hydroxy-phenyl)propionate; 3 UMP C9H11N2O9P; 4-Hydroxyphenylacetaldehyde; Enterochelin; Ethanesulfonate; D-Fructose 6-phosphate; Formaldehyde; 5-Dehydro-D-gluconate; 5-Methylthio-D-ribose; L-alanine-D-glutamate; Fe(III)dicitrate; Ferric 2,3-dihydroxybenzoylserine; Fe(III)hydroxamate; L-alanine-D-glutamate-meso-2,6-diaminoheptanedioate; L-alanine-D-glutamate-meso-2,6-diaminoheptanedioate-D-alanine; L-alanine-L-glutamate; Fe(III)hydoxamate, unloaded; Ferrichrome; Acetoacetate.

Boundary reactions, extracellular space, leaves the system: N-Acetyl-D-galactosamine; Ferrichrome minus Fe(III); Fe-enterobactin; Generic ferrioxamine-Fe-III; Ferroxamine minus Fe(3); N-Acetyl-D-galactosamine 1-phosphate; N-Acetyl-D-glucosamine 1-phosphate; N-Acetyl-D-mannosamine; N-Acetylmuramate; 4-Amino-4-deoxy-L-arabinose modified core oligosaccharide lipid A; O-Acetyl-L-serine; Adenosylcobalamin; Silver; Fructoselysine; D-Fructuronate; L-Fucose; Fusidic acid; D-Glucose 1-phosphate; Sn-Glycero-3-phosphoethanolamine; Agmatine; Beta-Alanine; Glycerophosphoglycerol; D-Alanyl-D-alanine; D-Allose; AMP C10H12N5O7P; N-Acetyl-D-glucosamine(anhydrous)N-Acetylmuramic acid; Glycerophosphoserine; D-Glucose 6-phosphate; Beta D-Galactose; Alpha-D-Galactose 1-phosphate; Arbutin C12H16O7; Aerobactin minus Fe3; Aerobactin; D-Galactarate; D-Galactonate; L-Galactonate; L-Ascorbate; Arsenite; Butyrate (n-C4:0); D-Glucosamine; Gamma-butyrobetaine; GDP C10H12N5O11P2; Butanesulfonate; Cobinamide; Cob(I)alamin; Cadmium; Cys Gly C5H10N2O3S; N,N'-diacetylchitobiose; D-Glucarate; D-Glucuronate; D-Glucuronate 1-phosphate; (R)-Glycerate; Glycerol 2-phosphate; Glycolate C2H3O3; GMP C10H12N5O8P; GTP C10H12N5O14P3; Hydrogen; Chloramphenicol; Hydrogen peroxide; CMP C9H12N3O8P; Core oligosaccharide lipid A; Core oligosaccharide lipid A diphosphate; Coprogen; Hydrogen sulfide; Hepta-acylated core oligosaccharide lipid A (E. coli); Hepta-acylated KDO(2)-lipid (A); Mercury charged 2 Hg; Coprogen unloaded (no Fe(III)); D-Carnitine; L-Homoserine; Cu+; Hydrogen cyanide; Cyanate; Hexanoate (n-C6:0); L-Idonate; D-Cysteine; IMP C10H11N4O8P; Deoxyadenosine; DAMP C10H12N5O6P; DCMP C9H12N3O7P; Indole; Isethionic acid; KDO(2)-lipid IV(A); KDO(2)-lipid (A); Cold adapted KDO(2)-lipid (A); Lipoate; DGMP C10H12N5O7P; Dihydroxyacetone; DIMP C10H12N4O7P; Dimethyl sulfide; Dimethyl sulfoxide; Dopamine; Doxorubicin; L-Lyxose; D-Malate; DTMP C10H13N2O8P; Maltohexaose; Maltopentaose; DUMP C9H11N2O8P; (enterobacterial common antigen)x4 core oligosaccharide lipid A; Maltotriose C18H32O16; Maltotetraose; D-Mannose 6-phosphate; Phosphoethanolamine KDO(2)-lipid (A); Phosphonate; 2(alpha-D-Mannosyl)-D-glycerate; Methanol; D-Methionine; L-methionine-R-sulfoxide; L-Prolinylglycine; Psicoselysine; O-Phospho-L-serine; L-Methionine Sulfoxide; Minocycline; Myo-Inositol hexakisphosphate; Methanesulfonate; Nitrous oxide; Nitric oxide; Novobiocin; (O16 antigen)x4 core oligosaccharide lipid A; Pyridoxamine; Pyridoxal; Pyridoxine; Quinate; Alpha-D-Ribose 5-phosphate; Rifampin; L-Rhamnose; Superoxide anion; Octanoate (n-C8:0); Orotate C5H3N2O4; D-Serine; Shikimate; Sulfur dioxide; Phenethylamine; Propionate (n-C3:0); Propanal; Phenylpropanoate; Sulfoacetate; D-tartrate; L-tartrate; Thiocyanate; L-Threonine O-3-phosphate; Trimethylamine; Trimethylamine N-oxide; Thiosulfate; Tetradecenoate (n-C14:1); Tetracycline; Tyramine; Phosphotyrosine; UDP-N-acetyl-D-glucosamine.

Boundary reactions, extracellular space, leaves the system: UDP-N-acetyl-D-galactosamine; UDPglucose; UDPgalactose; UDP-D-glucuronate; UMP C9H11N2O9P; Xanthosine 5'-phosphate; L-Xylulose; Ferrioxamine-B; Tricarballylate; Trithionate; 4-Hydroxy-L-threonine; Ferrioxamine-E-fe; Ferrioxamine-E; Phosphoenolpyruvate; 2-3-dihydroxybenzoylserine trimer; Tetrathionate; Salmochelin-S4; D-Tagatose; Salmochelin-S2-Fe-III; L Cystine C6H12N2O4S2; 2-3-dihydroxybenzoylserine trimer-Fe-III; Deoxyribose C5H10O4; 4-Hydroxyphenylacetate; Ferrioxamine-B-fe; Salmochelin-S4-Fe-III; D-Glycerate 2-phosphate; Cis-Aconitate; Formamide; Membrane LPS mixture; Salmochelin-SX; 2-Aminoethylphosphonate; Isocitrate; O-antigen-x20-core-oligosaccharide-lipid-A; N Ribosylnicotinamide C11H15N2O5; Aminoimidazole-riboside; 1-deoxy-D-xylulose; 3-Phospho-D-glycerate; Residual-atoms-of-reaction-DMBZIDSYN; Undecaprenyl diphosphate galactose-rhamnose-mannose-abequose; Salmochelin-S2; Ferrioxamine-G-fe; Undecaprenyl diphosphate galactose-rhamnose-mannose-abequose-acetyl; 3 Nitrotyramine C8H15N2; L-gulonate; 6 Aminopenicillanic acid C8H12N2O3S; Ferrioxamine-G; 4 Hydroxyphenylacetic acid C8H8O3; Penicillin G C16H18N2O4S; Phenylacetic acid; Diacetyl C4H6O2; D Galactosamine C6H13NO5; Raffinose C18H32O16; 1,3-Propanediol; Ribitol; Cellobiose; Benzoate; D-Arabitol; Iron; KO-KDO-LIPID A; 3 Hydroxyphenylacetic acid C8H8O3; O6 antigen x4 core oligosaccharide lipid A O225H390N2O120P2.

Boundary reactions, extracellular space, both ways: Magnesium; Manganese; Molybdate; Sodium; Ammonium; Nickel; O2; Phosphate; Sulfate; Zinc; Co2+; Copper; Fe2+; H2O; H+; Potassium; Iron (Fe3+); Calcium; Chloride; Selenate; Selenite; Tungstate.

Boundary reactions, extracellular space, closed by default: Chitobiose C16H28N2O11.

Subsystem: Extracellular exchange